One lipid class (a kind of N-acetyl-beta-D-galactosaminyl-(1->4)-[N-acetyl-alpha-neuraminosyl-(2->3)]-beta-D-galactosyl-(1->3)-N-acetyl-beta-D-galactosaminyl-(1->4)-beta-D-galactosyl-(1->4)-beta-D-glucosyl-(11')-ceramide(1-)), from SwissLipids.
SMILES: O[C@H]1[C@H]([C@H](O[C@H]([C@@H]1O)O[C@@H]2[C@H](O[C@@H](OC[C@@H]([C@@H]([C@@H](CCCCCCCCCCCCCC)O)O)NC(=O)*)[C@@H]([C@H]2O)O)CO)CO)O[C@H]3[C@@H]([C@H]([C@@H](O)[C@H](O3)CO)O[C@@H]4O[C@@H]([C@@H]([C@@H]([C@H]4O)O[C@]5(O[C@]([C@@H]([C@H](C5)O)NC(C)=O)([C@@H]([C@@H](CO)O)O)[H])C([O-])=O)O[C@H]6[C@@H]([C@H]([C@@H](O)[C@H](O6)CO)O)NC(C)=O)CO)NC(C)=O

The entry described above is Ganglioside GalNAc-GM1b(t18:0).